Target: CLIP4
Organism: Homo sapiens
Identifier: Q8N3C7
Protein name: CAP-Gly domain-containing linker protein 4

Regulation collected from pathway and interaction resources:
AR (Androgen receptor) regulates transcription of CLIP4 [HTRIdb; PMID 20610535]
FOXP3 (Forkhead box protein P3) regulates transcription of CLIP4 [HTRIdb; PMID 20554955]
Binding partners, no direction known: APP [HINT, InnateDB; PMID 21244100, 21832049]; JAKMIP2 [HuRI, IntAct; PMID 25416956, 32296183]; MAGEA12 [HuRI, IntAct; PMID 25416956, 32296183]; TRIM32 [HuRI, IntAct; PMID 25416956, 32296183]; ZNF114 [HuRI, IntAct; PMID 25416956, 31515488, 32296183]

Intercellular roles and location: intracellular, transmembrane, transmembrane predicted